spermine and spermidine degradation I

Organisms with evidence: Homo sapiens, Mus musculus, Arabidopsis thaliana, Saccharomyces cerevisiae, Escherichia coli str. K-12 substr. MG1655
Source: MetaCyc

Reactions in order:
1. acetyl-CoA + spermine => N1-acetylspermine + coenzyme A + H+ (EC 2.3.1.57; RXN-9939)
   enzyme: spermine N1-acetyltransferase [Homo sapiens], encoded by SAT1 (P21673)
2. N1-acetylspermine + oxygen + H2O => spermidine + 3-acetamidopropanal + hydrogen peroxide (EC 1.5.3.13; RXN-9940)
   enzyme: N1-acetylspermine oxidase [Mus musculus], encoded by Paox (Q8C0L6); cofactors: FAD
3. spermine + oxygen + H2O => spermidine + 3-aminopropanal + hydrogen peroxide (EC 1.5.3.17, 1.5.3.16; RXN-9015)
   enzyme: spermine oxidase [Arabidopsis thaliana], encoded by PAO1 (At5g13700); cofactors: FAD; located in peroxisome
   enzyme: spermine oxidase [Arabidopsis thaliana], encoded by PAO4 (At1g65840); located in peroxisome
   enzyme: spermine oxidase [Homo sapiens], encoded by SMOX (UNQ3039/PRO9854)
   enzyme: spermine oxidase [Arabidopsis thaliana], encoded by PAO3 (At3g59050); cofactors: FAD; inhibited by putrescine, aminoguanidinium, guazatine; located in peroxisome
   enzyme: spermine oxidase [Saccharomyces cerevisiae], encoded by FMS1 (YMR020W); cofactors: FAD
4. acetyl-CoA + spermidine => N1-acetylspermidine + H+ + coenzyme A (EC 2.3.1.57; SPERMACTRAN-RXN)
   enzyme: spermidine N1-acetyltransferase [Escherichia coli], encoded by speG (b1584); inhibited by N1, N12-bis(ethyl)spermine (competitive), N1, N8-bis(ethyl)spermidine (competitive); located in cytosol
   enzyme: spermidine N1-acetyltransferase [Homo sapiens], encoded by SAT1 (P21673); inhibited by N1,N11-bis(ethyl)norspermine (competitive)
   follows step 2
5. N1-acetylspermidine + oxygen + H2O => putrescine + 3-acetamidopropanal + hydrogen peroxide (EC 1.5.3.13, 1.5.3.17; RXN-12091)
   enzyme: N1-acetylspermidine oxidase [Mus musculus], encoded by Paox (Q8C0L6); cofactors: FAD; inhibited by N, N1-bis-(buta-2,3-dienyl)-1,4-diaminobutane, N, N1-bis-(prop-2-ynyl)-1,4-diaminobutane
   enzyme: N1-acetylspermidine oxidase [Saccharomyces cerevisiae], encoded by FMS1 (YMR020W)

Genes (8): SAT1, Paox, PAO1, PAO4, SMOX, PAO3, FMS1, speG

Identifier: PWY-6117
Synonyms: polyamine degradation I
Pathway class: Spermine and Spermidine Degradation
Expected taxonomic range: Opisthokonta; Apicomplexa
Key reactions: N1-acetylspermine oxidase; spermine N1-acetyltransferase
